RHEA:54096: protein N-terminal monomethyltransferase

Enzyme classification: EC 2.1.1.299, protein N-terminal monomethyltransferase
Equation: N-terminal L-alanyl-L-prolyl-L-lysyl-[protein] + S-adenosyl-L-methionine = N-terminal N-methyl-L-alanyl-L-prolyl-L-lysyl-[protein] + S-adenosyl-L-homocysteine + H(+)
Left side:
- N-terminal L-alanyl-L-prolyl-L-lysyl-[protein]: GENERIC:13785; reactive part N-terminal L-alanine-L-proline-L-lysine residue (CHEBI:138057)
- S-adenosyl-L-methionine [S-adenosyl-L-methionine zwitterion]: CHEBI:59789; formula C15H23N6O5S, charge 1; SMILES C[S+](CC[C@H]([NH3+])C(=O)[O-])C[C@H]1O[C@@H](n2cnc3c(N)ncnc32)[C@H](O)[C@@H]1O
Right side:
- N-terminal N-methyl-L-alanyl-L-prolyl-L-lysyl-[protein]: GENERIC:13786; reactive part N-terminal N-methyl-L-alanyl-L-prolyl-L-lysine residue (CHEBI:138058)
- S-adenosyl-L-homocysteine [S-adenosyl-L-homocysteine zwitterion]: CHEBI:57856; formula C14H20N6O5S, charge 0; SMILES Nc1ncnc2c1ncn2[C@@H]1O[C@H](CSCC[C@H]([NH3+])C(=O)[O-])[C@@H](O)[C@H]1O
- H(+) [hydron]: CHEBI:15378; formula H, charge 1; SMILES [H+]
Reaction SMILES (left to right): *C(=O)[C@H](CCCC[NH3+])NC(=O)[C@@H]1CCCN1C(=O)[C@H](C)[NH3+].C[S+](CC[C@H]([NH3+])C(=O)[O-])C[C@H]1O[C@@H](N2C=NC3=C2N=CN=C3N)[C@H](O)[C@@H]1O>>*C(=O)[C@H](CCCC[NH3+])NC(=O)[C@@H]1CCCN1C(=O)[C@H](C)[NH2+]C.NC1=NC=NC2=C1N=CN2[C@@H]1O[C@H](CSCC[C@H]([NH3+])C(=O)[O-])[C@@H](O)[C@H]1O.[H+]
Status: approved, chemically balanced.
Cross-references: MetaCyc RXN-12889; MetaCyc RXN-15120
Comment: RHEA:54096 part of RHEA:54712

Enzymes curated in Swiss-Prot (4 proteins, 4 organisms):
- Homo sapiens (Human): NTMT2, N-terminal Xaa-Pro-Lys N-methyltransferase 2 (Q5VVY1; physiological direction left-to-right; experimental; PMID:24090352)
- Danio rerio (Zebrafish) (Brachydanio rerio): ntmt2, N-terminal Xaa-Pro-Lys N-methyltransferase 2 (B8JM82; physiological direction left-to-right; by similarity)
- Mus musculus (Mouse): Ntmt2, N-terminal Xaa-Pro-Lys N-methyltransferase 2 (B2RXM4; physiological direction left-to-right; by similarity)
- Rattus norvegicus (Rat): Ntmt2, N-terminal Xaa-Pro-Lys N-methyltransferase 2 (D3ZVR1; physiological direction left-to-right; by similarity)

Literature: PMID:20668449, PMID:26543159, PMID:24090352
